A KEGG ortholog group

Pathways
- Gastric acid secretion (map04971)
- Huntington disease (map05016)

Diseases
- Deafness, autosomal recessive (H00605)
- Seizures-sensorineural deafness-ataxia-mental retardation-electrolyte imbalance (SESAME) (H00803)

Functional classification
- KEGG Orthology (KO) > Brite Hierarchies > Protein families: signaling and cellular processes > Ion channels
- Ion channels > Voltage-gated cation channels > Potassium channel, inwardly-rectifying (Kir)

This ortholog is potassium inwardly-rectifying channel subfamily J member 10.
KEGG ortholog K05003
Symbol: KCNJ10, KIR4.1

Genes in model organisms
- Homo sapiens (human): KCNJ10
- Mus musculus (house mouse): Kcnj10
- Rattus norvegicus (rat): Kcnj10
- Danio rerio (zebrafish): kcnj10b, kcnj10a

Cross-references
- GO: 0015272
- TC: 1.A.2.1.16

References
- Shuck ME et al. Cloning and characterization of two K+ inward rectifier (Kir) 1.1 potassium channel homologs from human kidney (Kir1.2 and Kir1.3). J Biol Chem 272:586-93 (1997) PMID:8995301
- Chever O et al. Implication of Kir4.1 channel in excess potassium clearance: an in vivo study on anesthetized glial-conditional Kir4.1 knock-out mice. J Neurosci 30:15769-77 (2010) doi:10.1523/JNEUROSCI.2078-10.2010
